# Hydroxyproline
KEGG compound C01157
Also called: L-Hydroxyproline; trans-4-Hydroxy-L-proline

Properties
- Formula: C5H9NO3
- Exact mass: 131.0582
- Mol weight: 131.13

Reactions
- L-Proline + 2-Oxoglutarate + Oxygen <=> Hydroxyproline + Succinate + CO2 (R01252, EC 1.14.11.2, 1.14.11.57)
- Hydroxyproline + NAD+ <=> L-1-Pyrroline-3-hydroxy-5-carboxylate + NADH + H+ (R03291, EC 1.5.1.2)
- Hydroxyproline + NADP+ <=> L-1-Pyrroline-3-hydroxy-5-carboxylate + NADPH + H+ (R03293, EC 1.5.1.2)
- Hydroxyproline + Quinone <=> L-1-Pyrroline-3-hydroxy-5-carboxylate + Hydroquinone (R03295, EC 1.5.5.3)
- Hydroxyproline <=> cis-4-Hydroxy-D-proline (R03296, EC 5.1.1.8)
- Hydroxyproline <=> (S)-1-Pyrroline-5-carboxylate + H2O (R11819, EC 4.2.1.172)

Pathways
- Arginine and proline metabolism (map00330)
- D-Amino acid metabolism (map00470)
- Metabolic pathways (map01100)
- ABC transporters (map02010)

Modules
- Hydroxyproline degradation, trans-4-hydroxy-L-proline => 2-oxoglutarate (M00948)

Classification
- Compounds with biological roles > Peptides > Amino acids > Other amino acids

Comment
- cis-4-Hydroxy-L-proline

Cross-references
- CAS: 51-35-4
- PubChem: 4385
- ChEBI: 18095
- KNApSAcK: C00001370
- PDB-CCD: HYP[PDBj]
- J-GLOBAL: J148.015D
